Pathway figure: Xanthine oxidase in flap ischemia-reperfusion injury and advances in targeted therapy: a mini review
Paper: Mechanism of xanthine oxidase in flap ischemia-reperfusion injury and advances in targeted therapy: a mini review. Weidong Jia, et al. Front Physiol. 2025 Nov 24;16(NA). PMC12682682, F2

Caption: Metabolic pathway diagram showing the conversion of ATP and GTP with xanthine dehydrogenase (XDH) or xanthine oxidase (XO) into uric acid via intermediates like hypoxanthine and xanthine and mechanisms of action of XO inhibitors
